Fabp1 mouse PMID:16123197
GO-CAM causal activity model. Organism: Mus musculus.

Activities:
1. activity of Fabp1 [mutant phenotype: PMID 16123197]
   is causally upstream of or within step 2 (cholesterol metabolic process) [mutant phenotype: PMID 16123197]
2. cholesterol metabolic process
   occurs in: liver [PMID 16123197]
   female
3. activity of Fabp1 [mutant phenotype: PMID 16123197]
   is causally upstream of or within step 4 (cholesterol homeostasis) [mutant phenotype: PMID 16123197]
4. cholesterol homeostasis
   occurs in: liver [PMID 16123197]
   female
5. activity of Fabp1 [mutant phenotype: PMID 16123197]
   is causally upstream of or within step 6 (multicellular organism growth) [mutant phenotype: PMID 16123197]
6. multicellular organism growth
   occurs in: adipose tissue [PMID 16123197]
   female
7. activity of Fabp1 [mutant phenotype: PMID 16123197]
   is causally upstream of or within step 8 (bile acid metabolic process) [mutant phenotype: PMID 16123197]
8. bile acid metabolic process
   occurs in: bile [PMID 16123197]
   female
9. activity of Fabp1 [mutant phenotype: PMID 16123197]
   is causally upstream of or within step 10 (phospholipid metabolic process) [mutant phenotype: PMID 16123197]
10. phospholipid metabolic process
   occurs in: bile [PMID 16123197]
   female
11. activity of Fabp1 [mutant phenotype: PMID 16123197]
   is causally upstream of or within step 12 (triglyceride metabolic process) [mutant phenotype: PMID 16123197]
12. triglyceride metabolic process
   female

Gene products: Fabp1